Increased, leukocyte adherence leads to Increased, leukocyte activation
Key event relationship 1544, AOP-Wiki
Upstream event: Increased, leukocyte adherence
Downstream event: Increased, leukocyte activation

Part of:
- NSAID induced PTGS2 inactivation to gastric ulcer (AOP 228)